Recon3D: Transport, endoplasmic reticular (part 2 of 2)
Organism: Homo sapiens
364 reactions and 29 genes.

reaction | equation | compartment | EC | gene rule | PMID
Glucosaminyl-Acylphosphatidylinositol Flippase, Endoplasmatic Reticulum | Glucosaminyl-Acylphosphatidylinositol [cytosol] => Glucosaminyl-Acylphosphatidylinositol [endoplasmic reticulum] | several | - | - | 14517336
D-Glucurono-6, 3-Lactone Transport, Endoplasmic Reticulum | D-Glucurono-6,3-Lactone [cytosol] <=> D-Glucurono-6,3-Lactone [endoplasmic reticulum] | several | - | - | 3779687
Glucose Transport, Endoplasmic Reticulum | D-Glucose [cytosol] <=> D-Glucose [endoplasmic reticulum] | several | - | - | 11879177
Glucuronate Endoplasmic Reticular Transport | D-Glucuronate [cytosol] => D-Glucuronate [endoplasmic reticulum] | several | - | - | -
Intracellular Transport | L-Glutamate [cytosol] <=> L-Glutamate [endoplasmic reticulum] | several | - | - | -
Glutathione Transport via Diffusion | Reduced Glutathione [cytosol] <=> Reduced Glutathione [endoplasmic reticulum] | several | - | - | -
Gulonolactone Endoplasmic Reticular Transport | L-Gulono-1,4-Lactone [cytosol] => L-Gulono-1,4-Lactone [endoplasmic reticulum] | several | - | - | 11458272
L-Gulonate Endoplasmic Reticular Export | L-Gulonate [endoplasmic reticulum] => L-Gulonate [cytosol] | several | - | - | -
H2O Endoplasmic Reticulum Transport | H2O [cytosol] <=> H2O [endoplasmic reticulum] | several | - | - | -
Hydroxylated Estrogen Derivative Transport | 4-Hydroxyestradiol [cytosol] <=> 4-Hydroxyestradiol [endoplasmic reticulum] | several | - | - | -
H Transporter, Endoplasmic Reticulum | H+ [cytosol] <=> H+ [endoplasmic reticulum] | several | - | - | -
Isopentenyl Diphosphate Transport, Endoplasmatic Reticulum | Isopentenyl Diphosphate [endoplasmic reticulum] <=> Isopentenyl Diphosphate [cytosol] | several | - | - | 11111079
Transport of Leukotriene Intracellular | Leukotriene A4 [cytosol] <=> Leukotriene A4 [endoplasmic reticulum] | several | - | - | -
Transport of Leukotriene B4, Endoplasmatic Reticulum | Leukotriene B4 [cytosol] <=> Leukotriene B4 [endoplasmic reticulum] | several | - | - | -
Transport of Leukotriene D4, Endoplasmatic Reticulum | Leukotriene D4 [cytosol] <=> Leukotriene D4 [endoplasmic reticulum] | several | - | - | -
Mannose Efflux from Endoplasmic Reticulum | D-Mannose [endoplasmic reticulum] => D-Mannose [cytosol] | several | - | - | -
Methanol Transporter, Endoplasmic Reticulum | Methanol [cytosol] <=> Methanol [endoplasmic reticulum] | several | - | - | -
NADH Transporter, Endoplasmic Reticulum | NADH [cytosol] => NADH [endoplasmic reticulum] | several | - | - | -
Transport of NADPH, Endoplasmic Reticulum | NADPH [cytosol] => NADPH [endoplasmic reticulum] | several | - | - | -
Transport of NADP, Endoplasmic Reticulum | NADP+ [endoplasmic reticulum] => NADP+ [cytosol] | several | - | - | -
Transport of NAD, Endoplasmic Reticulum | NAD+ [endoplasmic reticulum] => NAD+ [cytosol] | several | - | - | -
Transport of Oxygen, Endoplasmic Reticulum | Oxygen [cytosol] <=> Oxygen [endoplasmic reticulum] | several | - | - | -
Phosphatidate Scramblase | Phosphatidate [cytosol] <=> Phosphatidate [endoplasmic reticulum] | several | - | - | 10856717
Phosphatidylcholine Scramblase | Phosphatidylcholine [cytosol] <=> Phosphatidylcholine [endoplasmic reticulum] | several | - | - | 10856717
Phosphatidylethanolamine Scramblase | Phosphatidylethanolamine [cytosol] <=> Phosphatidylethanolamine [endoplasmic reticulum] | several | - | - | 10856717, 15311932
Transport of Lysophosphatidylethanolamine | 2 Phosphatidylethanolamine [cytosol] <=> 2 Phosphatidylethanolamine [endoplasmic reticulum] | several | - | FABP1 | 9555061, 9054409, 9082452, 20522896, 19280719
Phosphate Transport, Endoplasmic Reticulum | Orthophosphate [endoplasmic reticulum] <=> Orthophosphate [cytosol] | several | - | SLC37A4 | 11879177
Diphosphate Transporter, Endoplasmic Reticulum | Diphosphate [cytosol] <=> Diphosphate [endoplasmic reticulum] | several | - | - | -
Transport of Pregnenolone, Endoplasmatic Reticulum | Pregnenolone [cytosol] <=> Pregnenolone [endoplasmic reticulum] | several | - | - | -
Prostaglandin I2 Transport, Endoplasmatic Reticulum | Prostaglandin I2 [cytosol] <=> Prostaglandin I2 [endoplasmic reticulum] | several | - | - | 12827517, 12883891, 9187257
Phosphatidylserine Scramblase | Phosphatidylserine [cytosol] <=> Phosphatidylserine [endoplasmic reticulum] | several | - | - | 10856717
Retinoyl Glucuronide Efflux (13-Cis) from Er | 13-Cis-Retinoyl Glucuronide [endoplasmic reticulum] => 13-Cis-Retinoyl Glucuronide [cytosol] | several | - | - | 14704335, 2324641
Retinoyl Glucuronide Efflux (13-Cis) | 13-Cis-Retinoyl Glucuronide [cytosol] => 13-Cis-Retinoyl Glucuronide [extracellular space] | several | - | - | 14704335, 2324641
Retinoyl Glucuronide Efflux from Er | Retinoyl Glucuronide [endoplasmic reticulum] => Retinoyl Glucuronide [cytosol] | several | - | - | 14704335, 2324641
Retinoic Acid Transport in Er | All-Trans-Retinoate [cytosol] => All-Trans-Retinoate [endoplasmic reticulum] | several | - | - | 14704335
Retinoic Acid Transport in Er (13-Cis) | 13-Cis-Retinoate [cytosol] => 13-Cis-Retinoate [endoplasmic reticulum] | several | - | - | 14704335
Transport of (2S,3R)-2-Azaniumyl-3-Hydroxyoctadecyl Phosphate | (2S,3R)-2-Azaniumyl-3-Hydroxyoctadecyl Phosphate [cytosol] <=> (2S,3R)-2-Azaniumyl-3-Hydroxyoctadecyl Phosphate [endoplasmic reticulum] | several | - | - | 15052333, 15585321
Sphinganine Intracellular Transport | Sphinganine [endoplasmic reticulum] <=> Sphinganine [cytosol] | several | - | - | -
Sphingosine Intracellular Transport | Sphingosine [cytosol] <=> Sphingosine [endoplasmic reticulum] | several | - | - | -
Sphingosine-1-Phosphate Transport | Sphingosine 1-Phosphate [cytosol] <=> Sphingosine 1-Phosphate [endoplasmic reticulum] | several | - | - | 15052333, 15585321, 10751414
Trimethyl-L-Lysine Transport (Er to Cytosol) | N6,N6,N6-Trimethyl-L-Lysine [endoplasmic reticulum] => N6,N6,N6-Trimethyl-L-Lysine [cytosol] | several | - | - | -
Glucuronidated Compound Transport | Testosterone 3-Glucosiduronic Acid [cytosol] <=> Testosterone 3-Glucosiduronic Acid [endoplasmic reticulum] | several | - | - | -
Testosterone Intracellular Transport | Testosterone [endoplasmic reticulum] <=> Testosterone [cytosol] | several | - | - | 12770731
Thromboxane A2 Intracellular Transport | Thromboxane A2 [cytosol] <=> Thromboxane A2 [endoplasmic reticulum] | several | - | - | -
Lipid, Flip-Flop Intracellular Transport | 5Beta-Cholestane-3Alpha,7Alpha-Diol [cytosol] <=> 5Beta-Cholestane-3Alpha,7Alpha-Diol [endoplasmic reticulum] | several | - | - | 12840657
Lipid, Flip-Flop Intracellular Transport | 7Alpha,12Alpha-Dihydroxycholest-4-En-3-One [cytosol] <=> 7Alpha,12Alpha-Dihydroxycholest-4-En-3-One [endoplasmic reticulum] | several | - | - | 12840657
Lipid, Flip-Flop Intracellular Transport | 7Alpha,12Alpha-Dihydroxycholest-4-En-3-One [mitochondrion] <=> 7Alpha,12Alpha-Dihydroxycholest-4-En-3-One [endoplasmic reticulum] | several | - | - | 12840657
24 Trihydroxy Cholesterol Transport | (24S)-7Alpha,24-Dihydroxycholesterol [endoplasmic reticulum] <=> (24S)-7Alpha,24-Dihydroxycholesterol [cytosol] | several | - | - | -
25 Trihydroxy Cholesterol Transport | 7Alpha,25-Dihydroxycholesterol [endoplasmic reticulum] <=> 7Alpha,25-Dihydroxycholesterol [cytosol] | several | - | - | -
27 Trihydroxy Cholesterol Transport | 7Alpha,27-Dihydroxycholesterol [endoplasmic reticulum] <=> 7Alpha,27-Dihydroxycholesterol [cytosol] | several | - | - | -
Lipid, Flip-Flop Intracellular Transport | 5Beta-Cholestane-3Alpha,7Alpha,12Alpha-Triol [cytosol] <=> 5Beta-Cholestane-3Alpha,7Alpha,12Alpha-Triol [endoplasmic reticulum] | several | - | - | 12840657
Transport Reaction | Myo-Inositol [cytosol] => Myo-Inositol [endoplasmic reticulum] | several | - | - | 10785372, 1313850, 1992775, 3085711, 7822436, 8240303
Free Diffusion | Alpha-D-Ribose 5-Phosphate [cytosol] <=> Alpha-D-Ribose 5-Phosphate [endoplasmic reticulum] | several | - | - | 7419607
Free Diffusion | D-Ribulose 5-Phosphate [cytosol] <=> D-Ribulose 5-Phosphate [endoplasmic reticulum] | several | - | - | 16756494
Postulated Transport Reaction | Uridine-5'-Diphosphate-Glucose [cytosol] <=> Uridine-5'-Diphosphate-Glucose [endoplasmic reticulum] | several | - | - | 7050120
UDP-Glc Endoplasmic Reticulum Transport via CMP Antiport | Uridine-5'-Diphosphate-Glucose [cytosol] + Uridine-5'-Monophosphate [endoplasmic reticulum] <=> Uridine-5'-Monophosphate [cytosol] + Uridine-5'-Diphosphate-Glucose [endoplasmic reticulum] | several | - | - | 10369669
UDPglca Endoplasmic Reticulum Transport via UMP Antiport | Uridine-5'-Monophosphate [cytosol] + Uridine-5'-Diphosphate-Glucuronate [endoplasmic reticulum] <=> Uridine-5'-Diphosphate-Glucuronate [cytosol] + Uridine-5'-Monophosphate [endoplasmic reticulum] | several | - | SLC35D1 | 11322953
Utilized Transport | Uridine-5'-Diphosphate-Glucuronate [cytosol] <=> Uridine-5'-Diphosphate-Glucuronate [endoplasmic reticulum] | several | - | - | 16611737, 18307097
UDP-Xyl Endoplasmic Reticular Transport via CMP Antiport | Uridine-5'-Monophosphate [endoplasmic reticulum] + Uridine-5'-Diphosphate-Alpha-D-Xylose [cytosol] <=> Uridine-5'-Monophosphate [cytosol] + Uridine-5'-Diphosphate-Alpha-D-Xylose [endoplasmic reticulum] | several | - | - | -
UDP-Galnac Endoplasmic Reticulum Transport via CMP Antiport | Uridine-5'-Monophosphate [endoplasmic reticulum] + Uridine-5'-Diphosphate-N-Acetyl-D-Galactosamine [cytosol] <=> Uridine-5'-Monophosphate [cytosol] + Uridine-5'-Diphosphate-N-Acetyl-D-Galactosamine [endoplasmic reticulum] | several | - | SLC35D1 | 11322953
UMP Transport, Endoplasmatic Reticulum | Uridine-5'-Monophosphate [cytosol] <=> Uridine-5'-Monophosphate [endoplasmic reticulum] | several | - | - | 10462544, 11912132
DrugMetabolite Transporter (Dmt) Tcdb:2.A.7.12.7 | Uridine-5'-Diphosphate-N-Acetyl-Alpha-D-Glucosamine [cytosol] + Uridine-5'-Monophosphate [endoplasmic reticulum] => Uridine-5'-Monophosphate [cytosol] + Uridine-5'-Diphosphate-N-Acetyl-Alpha-D-Glucosamine [endoplasmic reticulum] | several | - | SLC35A3 | 12759756, 17466261, 9759482
HMR 6385 | Uridine-5'-Diphosphate-D-Galactose [cytosol] + Uridine-5'-Monophosphate [endoplasmic reticulum] => Uridine-5'-Monophosphate [cytosol] + Uridine-5'-Diphosphate-D-Galactose [endoplasmic reticulum] | several | - | SLC35A2 | 12759756
Postulated Transport Reaction | Cytidine 5'-Monophosphate [cytosol] <=> Cytidine 5'-Monophosphate [endoplasmic reticulum] | several | - | - | 7325681
Postulated Transport Reaction | N-Acetyl-D-Glucosamine [cytosol] <=> N-Acetyl-D-Glucosamine [endoplasmic reticulum] | several | - | - | 3988731, 6706970, 7050120
Transport Reaction | N-Acetyl-D-Glucosamine [lysosome] <=> N-Acetyl-D-Glucosamine [endoplasmic reticulum] | several | - | - | 3988731, 6706970, 7050120
Transport Reaction | Arachidonate [lysosome] => Arachidonate [endoplasmic reticulum] | several | - | - | 11023036, 12739169, 12856180, 12883891, 1554704, 18021224, 4553030, 793184, 8725559, 8781017
Transport Reaction | Hexadecanoate (N-C16:0) [lysosome] => Hexadecanoate (N-C16:0) [endoplasmic reticulum] | several | - | - | 11023036, 12739169, 12856180, 12883891, 1554704, 18021224, 4553030, 793184, 8725559, 8781017
Palmitate Er Export | Hexadecanoate (N-C16:0) [endoplasmic reticulum] => Hexadecanoate (N-C16:0) [cytosol] | several | - | - | -
Postulated Transport Reaction | N-Acetyl-D-Mannosamine [endoplasmic reticulum] => N-Acetyl-D-Mannosamine [extracellular space] | several | - | - | 14739191, 14977409, 14998787, 16109384, 16171773, 16750224
Active Transport | Cholate [cytosol] <=> Cholate [endoplasmic reticulum] | several | - | - | 15975683
Solute Carrier Family 27 (Fatty Acid Transporter), Member 5 Tcdb:4.C.1.1.5 Tcdb:4.C.1.1.8 | Stearidonic Acid C18:4, N-3 [lysosome] => Stearidonic Acid C18:4, N-3 [endoplasmic reticulum] | several | - | SLC27A5 | 11023036, 12739169, 12856180, 12883891, 1554704, 18021224, 4553030, 793184, 8725559, 8781017
Postulated Transport Reaction | Choloyl Coenzyme A [endoplasmic reticulum] <=> Choloyl Coenzyme A [cytosol] | several | - | - | 10884298, 6469982
Facilitated Diffusion | Chenodeoxycholate [cytosol] <=> Chenodeoxycholate [endoplasmic reticulum] | several | - | - | 15975683
Postulated Transport Reaction | N-[(R)-Pantothenoyl]-L-Cysteinate [cytosol] <=> N-[(R)-Pantothenoyl]-L-Cysteinate [mitochondrion] | several | - | - | 14598172, 1735445, 18406340, 1988962, 2351134, 2355017, 6361812, 7892212, 8132483
Transport Reaction | 3Alpha,7Alpha-Dihydroxy-5Beta-Cholestanate [cytosol] => 3Alpha,7Alpha-Dihydroxy-5Beta-Cholestanate [endoplasmic reticulum] | several | - | - | 12543708
Transport Reaction | 3Alpha,7Alpha,12Alpha-Trihydroxy-5Beta-Cholestanoate [cytosol] => 3Alpha,7Alpha,12Alpha-Trihydroxy-5Beta-Cholestanoate [endoplasmic reticulum] | several | - | - | 12543708
Transport Reaction | Chenodeoxycholoyl Coenzyme A [endoplasmic reticulum] <=> Chenodeoxycholoyl Coenzyme A [cytosol] | several | - | - | 10884298, 6469982
Vesicular Transport | Cholesterol [lysosome] <=> Cholesterol [endoplasmic reticulum] | several | - | - | 10772724, 12856181
Transport of Cholesterol into the Cytosol | Cholesterol [endoplasmic reticulum] <=> Cholesterol [cytosol] | several | - | - | 11229876
Vesicular Transport | Cytidine-5'-Diphosphatecholine [cytosol] <=> Cytidine-5'-Diphosphatecholine [endoplasmic reticulum] | several | - | - | 11306702, 11494055, 64250, 9923963
Vesicular Transport | Hexadecenoate (N-C16:1) [lysosome] => Hexadecenoate (N-C16:1) [endoplasmic reticulum] | several | - | - | 11023036, 12739169, 12856180, 12883891, 1554704, 18021224, 4553030, 793184, 8725559, 8781017
Transport Reaction | Linoleic Coenzyme A [cytosol] <=> Linoleic Coenzyme A [endoplasmic reticulum] | several | - | - | 17466261
Major Facilitator (Mfs) Tcdb:2.A.1.4.5 | Orthophosphate [endoplasmic reticulum] + D-Glucose 6-Phosphate [cytosol] => Orthophosphate [cytosol] + D-Glucose 6-Phosphate [endoplasmic reticulum] | several | - | SLC37A4 | 12811562
ATP-Binding Cassette (ABC) Tcdb:3.A.1.208.8 | H2O [cytosol] + ATP [cytosol] + Sulfotaurolithocholate [cytosol] => H+ [cytosol] + ADP [cytosol] + Orthophosphate [cytosol] + Sulfotaurolithocholate [extracellular space] | several | - | ABCC1 | 17404808
Utilized Transport | Orthophosphate [cytosol] + Sodium [cytosol] <=> Orthophosphate [endoplasmic reticulum] + Sodium [endoplasmic reticulum] | several | - | - | 17466261
Utilized Transport | Diphosphate [cytosol] + Orthophosphate [endoplasmic reticulum] <=> Orthophosphate [cytosol] + Diphosphate [endoplasmic reticulum] | several | - | - | 8691743
Transport of 5-HPETE into the Enterocytes | 2 5(S)-Hydroperoxyeicosatetraenoic Acid [cytosol] <=> 2 5(S)-Hydroperoxyeicosatetraenoic Acid [endoplasmic reticulum] | several | - | FABP1 | 9555061, 9054409, 9082452, 20522896, 19280719
Transport of Octadecenoyl Coeznyme A into the Enterocytes | 2 Octadecenoate (N-C18:1) [cytosol] <=> 2 Octadecenoate (N-C18:1) [endoplasmic reticulum] | several | - | FABP1 | 9555061, 9054409, 9082452, 20522896, 19280719
Transport of Palmitoyl Coenzyme A | 2 Palmitoyl Coenzyme A (N-C16:0 Coenzyme A) [cytosol] <=> 2 Palmitoyl Coenzyme A (N-C16:0 Coenzyme A) [endoplasmic reticulum] | several | - | FABP1 | 9555061, 9054409, 9082452, 20522896, 19280719
Transport of Farnesyl Diphosphate into the Endoplasmic Reticulum | Farnesyl Diphosphate [cytosol] <=> Farnesyl Diphosphate [endoplasmic reticulum] | several | - | - | -
Transport of Lithocholate, Intracellular | Lithocholate [endoplasmic reticulum] <=> Lithocholate [cytosol] | several | - | - | -
Transport of Prostaglandin A2, Intracellular | Prostaglandin-A2 [endoplasmic reticulum] <=> Prostaglandin-A2 [cytosol] | several | - | - | -
Intracellular Transport of Cortisone | Cortisone [endoplasmic reticulum] <=> Cortisone [cytosol] | several | - | - | 20649839, 16317684
Transport of W-Hydroxyl Arachidonic Acid, Intracellular | H2O [endoplasmic reticulum] + ATP [endoplasmic reticulum] + W-Hydroxyl Arachidonic Acid [endoplasmic reticulum] => ADP [endoplasmic reticulum] + H+ [endoplasmic reticulum] + Orthophosphate [endoplasmic reticulum] + W-Hydroxyl Arachidonic Acid [cytosol] | several | - | - | 24653705, 9831619, 5555776, 23104810
Transport of Prostaglandin E2, Endoplasmatic Reticulum | Prostaglandin E2 [endoplasmic reticulum] <=> Prostaglandin E2 [cytosol] | several | - | - | -
Transport of 5Alpha-Cholest-7-En-3Beta-Ol, Endoplasmatic Reticulum | 5Alpha-Cholest-7-En-3Beta-Ol [cytosol] <=> 5Alpha-Cholest-7-En-3Beta-Ol [endoplasmic reticulum] | several | - | - | -
Transport of 15(R)-HEPE, Endoplasmatic Reticulum, Active Transport | H2O [endoplasmic reticulum] + ATP [endoplasmic reticulum] + 15R-Hydroxy-5Z,8Z,11Z,13E,17Z-Eicosapentaenoic Acid [endoplasmic reticulum] => ADP [endoplasmic reticulum] + H+ [endoplasmic reticulum] + Orthophosphate [endoplasmic reticulum] + 15R-Hydroxy-5Z,8Z,11Z,13E,17Z-Eicosapentaenoic Acid [cytosol] | several | - | - | 24653705, 9831619, 5555776, 23104810
Transport of Succinic Semialdehyde, Mitochondrial | Ecgoninium Methyl Ester [endoplasmic reticulum] <=> Ecgoninium Methyl Ester [cytosol] | several | - | - | -
Transport of 12 Hydroxy Arachidonic Acid, Endoplasmatic Reticulum, Active Transport | H2O [endoplasmic reticulum] + ATP [endoplasmic reticulum] + 12 Hydroxy Arachidonic Acid [endoplasmic reticulum] => ADP [endoplasmic reticulum] + H+ [endoplasmic reticulum] + Orthophosphate [endoplasmic reticulum] + 12 Hydroxy Arachidonic Acid [cytosol] | several | - | - | 9831619, 5555776, 23104810
Transport of 18 Hydroxy Arachidonic Acid, Endoplasmatic Reticulum, Active Transport | H2O [endoplasmic reticulum] + ATP [endoplasmic reticulum] + 18 Hydroxy Arachidonic Acid [endoplasmic reticulum] => ADP [endoplasmic reticulum] + H+ [endoplasmic reticulum] + Orthophosphate [endoplasmic reticulum] + 18 Hydroxy Arachidonic Acid [cytosol] | several | - | - | 9831619, 5555776, 23104810
Transport of Squalene, Endoplasmatic Reticulum, within Chylomicron | Squalene [endoplasmic reticulum] => Squalene [cytosol] | several | - | - | 10998465
Transport of 16Alpha-Hydroxydehydroepiandrosterone, Endoplasmatic Reticulum | H2O [cytosol] + ATP [cytosol] + 16Alpha-Hydroxydehydroepiandrosterone [endoplasmic reticulum] => H+ [cytosol] + ADP [cytosol] + Orthophosphate [cytosol] + 16Alpha-Hydroxydehydroepiandrosterone [cytosol] | several | - | - | 15290871
Transport of 5Alpha-Androstane-3, 17-Dione, Endoplasmatic Reticulum | H2O [cytosol] + ATP [cytosol] + 5Alpha-Androstane-3,17-Dione [endoplasmic reticulum] => H+ [cytosol] + ADP [cytosol] + Orthophosphate [cytosol] + 5Alpha-Androstane-3,17-Dione [cytosol] | several | - | - | 15290871
Transport of Cholesterol-Ester-Palm, Endoplasmatic Reticulum, within Lipoproteins | Cholest-5-En-3Beta-Yl Hexadecanoate [endoplasmic reticulum] => Cholest-5-En-3Beta-Yl Hexadecanoate [cytosol] | several | - | - | 10998465
Transport of (24S)-24-Hydroxycholesterol, Endoplasmatic Reticulum, within Lipoproteins | (24S)-24-Hydroxycholesterol [endoplasmic reticulum] => (24S)-24-Hydroxycholesterol [cytosol] | several | - | - | 10998465
Transport of 25-Hydroxycholesterol, Endoplasmatic Reticulum, within Lipoproteins | 25-Hydroxycholesterol [endoplasmic reticulum] => 25-Hydroxycholesterol [cytosol] | several | - | - | 10998465
Transport of Desmosterol, Endoplasmatic Reticulum, within Lipoproteins | Desmosterol [endoplasmic reticulum] => Desmosterol [cytosol] | several | - | - | 10998465
Transport of Cocaine, Endoplasmic Reticulum | Cocaine [cytosol] <=> Cocaine [endoplasmic reticulum] | several | - | - | -
Transport of Lanosterol, Endoplasmic Reticulum | Lanosterol [endoplasmic reticulum] => Lanosterol [cytosol] | several | - | - | -
Ammonia Er Transport, Diffusion | Ammonium [cytosol] <=> Ammonium [endoplasmic reticulum] | several | - | - | -
Omega Hydroxy Testosterone Transport | W Hydroxy Testosterone [cytosol] <=> W Hydroxy Testosterone [endoplasmic reticulum] | several | - | - | -
UDPgalactose Transport, Endoplasmatic Reticulum | Uridine-5'-Diphosphate-D-Galactose [cytosol] => Uridine-5'-Diphosphate-D-Galactose [endoplasmic reticulum] | several | - | - | -
Phytoceramide Transport, Endoplasmatic Reticulum | Phytoceramide [cytosol] => Phytoceramide [endoplasmic reticulum] | several | - | - | -
Dihydroceramide Transport, Endoplasmatic Reticulum | Dihydroceramide [cytosol] => Dihydroceramide [endoplasmic reticulum] | several | - | - | -
Phytosphingosine Transport, from Er to Cytosol (Flippase?) | Phytosphingosine [endoplasmic reticulum] => Phytosphingosine [cytosol] | several | - | - | -
Galactocerebroside Intracellular Transport | D-Galactosyl-N-Acylsphingosine [cytosol] <=> D-Galactosyl-N-Acylsphingosine [endoplasmic reticulum] | several | - | - | -
Fatty Acid Intracellular Transport | R Total [cytosol] <=> R Total [endoplasmic reticulum] | several | - | - | -
HMR 0020 | Cholesterol Ester [cytosol] <=> Cholesterol Ester [endoplasmic reticulum] | several | - | - | -
HMR_0026 | Activation-PPARA [cytosol] => Activation-PPARA [endoplasmic reticulum] | several | - | FDFT1 or HMGCR or CYP1A1 or FADS1 or CYP7A1 or CYP4A11 or UGT1A9 | 12505311, 14999402, 19710929, 17604218, 16476485, 18288277, 16503871, 10529898, 11330046
HMR_0462 | 1-Acyl-Sn-Glycero-3-Phosphocholine [cytosol] <=> 1-Acyl-Sn-Glycero-3-Phosphocholine [endoplasmic reticulum] | several | - | - | -
HMR 0467 | 1-Phosphatidyl-1D-Myo-Inositol [cytosol] <=> 1-Phosphatidyl-1D-Myo-Inositol [endoplasmic reticulum] | several | - | - | -
HMR_0664 | Triacylglycerol-Ld-Pool [cytosol] <=> Triacylglycerol-Ld-Pool [endoplasmic reticulum] | several | - | DAGLA or DAGLB | 10856719
HMR 0771 | Sphingomyelin [cytosol] <=> Sphingomyelin [endoplasmic reticulum] | several | - | - | -
HMR 0966 | 5-Hydroxyeicosatetraenoate [cytosol] => 5-Hydroxyeicosatetraenoate [endoplasmic reticulum] | several | - | - | -
HMR_1143 | 5-Oxo-6-Trans-Leukotriene B4 [cytosol] <=> 5-Oxo-6-Trans-Leukotriene B4 [endoplasmic reticulum] | several | - | - | -
HMR_1189 | 5-Oxo-6E-12-Epi-Leukotriene B4 [cytosol] <=> 5-Oxo-6E-12-Epi-Leukotriene B4 [endoplasmic reticulum] | several | - | - | -
HMR_1240 | 10,11-Dihydro-20-Trihydroxy-Leukotriene B4 [endoplasmic reticulum] => 10,11-Dihydro-20-Trihydroxy-Leukotriene B4 [cytosol] | several | - | - | -
HMR_1252 | 20 Coenzyme A-20-Oxo-Leukotriene B4 [cytosol] <=> 20 Coenzyme A-20-Oxo-Leukotriene B4 [endoplasmic reticulum] | several | - | - | -
HMR_1269 | 10,11-Dihydro-Ltb4 Coenzyme A [cytosol] => 10,11-Dihydro-Ltb4 Coenzyme A [endoplasmic reticulum] | several | - | - | -
HMR 1306 | Prostaglandin-G2 [cytosol] <=> Prostaglandin-G2 [endoplasmic reticulum] | several | - | - | -
HMR 1311 | Prostaglandin H2 [cytosol] <=> Prostaglandin H2 [endoplasmic reticulum] | several | - | - | -
HMR 1316 | 9S,11,15S-Trihydroxy-Thromboxa-5Z,13E-Dien-1-Oic Acid [cytosol] <=> 9S,11,15S-Trihydroxy-Thromboxa-5Z,13E-Dien-1-Oic Acid [endoplasmic reticulum] | several | - | - | -
HMR 1331 | Prostaglandin D2 [cytosol] <=> Prostaglandin D2 [endoplasmic reticulum] | several | - | - | -
Prostaglandin-Endoperoxide Synthase | 2 H+ [cytosol] + Prostaglandin G1 [cytosol] <=> H2O [endoplasmic reticulum] + Prostaglandin H1 [cytosol] | several | 1.14.99.1 | PTGS2 or PTGS1 | -
7Alpha-Hydroxycholest-4-En-3-One 12Alpha-Hydroxylase | (25R)-3Alpha,7Alpha,12Alpha-Trihydroxy-5Beta-Cholestan-26-Oyl Coenzyme A [cytosol] <=> (25R)-3Alpha,7Alpha,12Alpha-Trihydroxy-5Beta-Cholestan-26-Oyl Coenzyme A [endoplasmic reticulum] | several | - | CYP8B1 | 12543708
HMR_2066 | Estrone-2,3-Quinone [cytosol] <=> Estrone-2,3-Quinone [endoplasmic reticulum] | several | - | - | -
HMR_2081 | Estrone-3,4-Quinone [cytosol] <=> Estrone-3,4-Quinone [endoplasmic reticulum] | several | - | - | -
HMR_2092 | 17Beta-Estradiol-3,4-Quinone [cytosol] <=> 17Beta-Estradiol-3,4-Quinone [endoplasmic reticulum] | several | - | - | -
HMR_2103 | 17Beta-Estradiol-2,3-Quinone [cytosol] <=> 17Beta-Estradiol-2,3-Quinone [endoplasmic reticulum] | several | - | - | -
HMR_2554 | Leukotriene B5 [cytosol] <=> Leukotriene B5 [endoplasmic reticulum] | several | - | - | -
HMR 2569 | Timnodonic Acid C20:5, N-3 [cytosol] <=> Timnodonic Acid C20:5, N-3 [endoplasmic reticulum] | several | - | - | -
HMR 3953 | 6-Phospho-D-Gluconate [cytosol] <=> 6-Phospho-D-Gluconate [endoplasmic reticulum] | several | - | - | -
HMR_5245 | VLDL (Very Low-Density Lipoprotein) [endoplasmic reticulum] => VLDL (Very Low-Density Lipoprotein) [extracellular space] | several | - | - | -
HMR_6425 | Alpha-Tocotrienol [cytosol] <=> Alpha-Tocotrienol [endoplasmic reticulum] | several | - | - | -
HMR_6430 | 13'-Carboxy-Alpha-Tocotrienol [endoplasmic reticulum] => 13'-Carboxy-Alpha-Tocotrienol [cytosol] | several | - | - | -
HMR_6440 | Gama-Tocotrienol [cytosol] <=> Gama-Tocotrienol [endoplasmic reticulum] | several | - | - | -
HMR_6445 | 13'-Carboxy-Gama-Tocotrienol [endoplasmic reticulum] => 13'-Carboxy-Gama-Tocotrienol [cytosol] | several | - | - | -
HMR_6463 | (+)-Gama-Tocopherol [cytosol] <=> (+)-Gama-Tocopherol [endoplasmic reticulum] | several | - | - | -
HMR_6468 | 13'-Carboxy-Gama-Tocopherol [cytosol] <=> 13'-Carboxy-Gama-Tocopherol [endoplasmic reticulum] | several | - | - | -
HMR_6475 | (+)-Alpha-Tocopherol [cytosol] <=> (+)-Alpha-Tocopherol [endoplasmic reticulum] | several | - | - | -
HMR_6480 | 13'-Carboxy-Alpha-Tocopherol [endoplasmic reticulum] => 13'-Carboxy-Alpha-Tocopherol [cytosol] | several | - | - | -
HMR 6629 | Retinol [cytosol] <=> Retinol [endoplasmic reticulum] | several | - | - | -
HMR_6797 | 3,3,5-Triiodo-L-Thyronine [cytosol] <=> 3,3,5-Triiodo-L-Thyronine [endoplasmic reticulum] | several | - | - | -
HMR_6990 | Iodide [cytosol] <=> Iodide [endoplasmic reticulum] | several | - | - | -
HMR 7257 | Dolichyl Phosphate [endoplasmic reticulum] => Dolichyl Phosphate [cytosol] | several | - | - | -
HMR 7944 | Estrone 3-Sulfate [cytosol] <=> Estrone 3-Sulfate [endoplasmic reticulum] | several | - | - | -
HMR 7947 | Pregnenolone Sulfate [cytosol] <=> Pregnenolone Sulfate [endoplasmic reticulum] | several | - | - | -
HMR 7949 | Cholesterol Sulfate [cytosol] <=> Cholesterol Sulfate [endoplasmic reticulum] | several | - | - | -
HMR_9200 | Zinc [cytosol] <=> Zinc [endoplasmic reticulum] | several | - | SLC39A7 or SLC39A7 or SLC39A7 | -
HMR 9625 | 1,2-Diacylglycerol-Ld-Pe-Pool [endoplasmic reticulum] => 1,2-Diacylglycerol-Ld-Pe-Pool [cytosol] | several | - | - | -
HMR 9626 | Sulfate [endoplasmic reticulum] <=> Sulfate [cytosol] | several | - | - | -
HMR 9627 | Galactosyl Glucosyl Ceramide [endoplasmic reticulum] <=> Galactosyl Glucosyl Ceramide [cytosol] | several | - | - | -
HMR 9628 | Glutathione Disulfide (Oxidized Glutathione) [endoplasmic reticulum] <=> Glutathione Disulfide (Oxidized Glutathione) [cytosol] | several | - | - | -
HMR 9629 | Glycophosphatidylinositol (Gpi) Signal Sequence (C-Terminal Peptide) [endoplasmic reticulum] <=> Glycophosphatidylinositol (Gpi) Signal Sequence (C-Terminal Peptide) [cytosol] | several | - | - | -
HMR 9630 | M3Gacpail Prot Heparan Sulfate [endoplasmic reticulum] <=> M3Gacpail Prot Heparan Sulfate [cytosol] | several | - | - | -
HMR 9631 | ({[(mannosyl),(phosphoethanolaminyl)]-dimannosyl},{phosphoethanolaminyl})-mannosyl-glucosaminyl-acylphosphatidylinositol-Protein (M4B) [endoplasmic reticulum] <=> ({[(mannosyl),(phosphoethanolaminyl)]-dimannosyl},{phosphoethanolaminyl})-mannosyl-glucosaminyl-acylphosphatidylinositol-Protein (M4B) [cytosol] | several | - | - | -
HMR_9632 | Deacylated-(Phosphoethanolaminyl-Dimannosyl),(Phosphoethanolaminyl)-Mannosyl-Glucosaminyl-Acylphosphatidylinositol [endoplasmic reticulum] <=> Deacylated-(Phosphoethanolaminyl-Dimannosyl),(Phosphoethanolaminyl)-Mannosyl-Glucosaminyl-Acylphosphatidylinositol [cytosol] | several | - | - | -
HMR_9633 | Deacylated-Glycophosphatidylinositol (Gpi)-Anchored Protein [endoplasmic reticulum] <=> Deacylated-Glycophosphatidylinositol (Gpi)-Anchored Protein [cytosol] | several | - | - | -
HMR 9634 | Ethanolamine Phosphate [endoplasmic reticulum] <=> Ethanolamine Phosphate [cytosol] | several | - | - | -
HMR 9716 | Deoxycholoyl Coenzyme A [endoplasmic reticulum] <=> Deoxycholoyl Coenzyme A [cytosol] | several | - | - | -
HMR_9724 | Phosphatidate-Ld-Pc-Pool [endoplasmic reticulum] => Phosphatidate-Ld-Pc-Pool [cytosol] | several | - | - | -
HMR_9732 | Glycophosphatidylinositol (Gpi)-Anchored Protein Precursor [endoplasmic reticulum] <=> Glycophosphatidylinositol (Gpi)-Anchored Protein Precursor [cytosol] | several | - | - | -
Lipid, Flip-Flop Intracellular Transport | 7Alpha-Hydroxycholest-4-En-3-One [cytosol] <=> 7Alpha-Hydroxycholest-4-En-3-One [endoplasmic reticulum] | several | - | - | 12840657
Active Transport | H2O [endoplasmic reticulum] + ATP [endoplasmic reticulum] + 7Alpha-Hydroxycholest-4-En-3-One [endoplasmic reticulum] => 7Alpha-Hydroxycholest-4-En-3-One [cytosol] + ADP [endoplasmic reticulum] + H+ [endoplasmic reticulum] + Orthophosphate [endoplasmic reticulum] | several | - | - | 12543708
Transport Reaction | ApoB100 [cytosol] => ApoB100 [endoplasmic reticulum] | several | - | - | 12006608
Transport of Apo B, Endoplasmic Reticulum | ApoB100 [endoplasmic reticulum] => ApoB100 [cytosol] | several | - | - | -
Transport Reaction | ApoE [cytosol] => ApoE [endoplasmic reticulum] | several | - | - | 12006608
Transport of Apo E, Endoplasmic Reticulum | ApoE [endoplasmic reticulum] => ApoE [cytosol] | several | - | - | -
Transport Reaction | Apoa1 [cytosol] => Apoa1 [endoplasmic reticulum] | several | - | - | 12006608
Transport of Apoa, Endoplasmic Reticulum | Apoa1 [endoplasmic reticulum] => Apoa1 [cytosol] | several | - | - | -
Transport Reaction | ApoC1 [cytosol] => ApoC1 [endoplasmic reticulum] | several | - | - | 12006608
Transport of Apo C1, Endoplasmic Reticulum | ApoC1 [endoplasmic reticulum] => ApoC1 [cytosol] | several | - | - | -
Transport Reaction | ApoC2 [cytosol] => ApoC2 [endoplasmic reticulum] | several | - | - | 12006608
Transport of Apo C2, Endoplasmic Reticulum | ApoC2 [endoplasmic reticulum] => ApoC2 [cytosol] | several | - | - | -
Transport Reaction | ApoC3 [cytosol] => ApoC3 [endoplasmic reticulum] | several | - | - | 12006608
Transport of Apo C3, Endoplasmic Reticulum | ApoC3 [endoplasmic reticulum] => ApoC3 [cytosol] | several | - | - | -
Transport of 3Alpha-Hydroxy-5Beta-Androstan-17-One, Endoplasmatic Reticulum | H2O [cytosol] + ATP [cytosol] + 3Alpha-Hydroxy-5Beta-Androstan-17-One [endoplasmic reticulum] => H+ [cytosol] + ADP [cytosol] + Orthophosphate [cytosol] + 3Alpha-Hydroxy-5Beta-Androstan-17-One [cytosol] | several | - | - | 15290871
HMR 9177 | 3Alpha-Hydroxy-5Beta-Androstan-17-One [cytosol] <=> 3Alpha-Hydroxy-5Beta-Androstan-17-One [endoplasmic reticulum] | several | - | - | -